CCR4-NOT complex, CNOT8-CNOT6L-specific
Homo sapiens, CORUM

The core complex consists of 7 subunits (CNOT1, CNOT2, CNOT3, CNOT9, CNOT10, TAB182 and C2ORF29) and is associated with variable deadenylases (CNOT6, CNOT6L, CNOT7 and CNOT8) (PMID:19558367). Four of the nine subunits of the CCR4-NOT complex (CNOT1, CNOT2, CNOT3, and CNOT6L) are required for Hepatitis C virus infection (PMID:19717417). Bioinformatic analyses confirmed that influenza A virus strains H1N1 significantly regulates the RNA degradation pathway via up-regulation of CCR4-NOT transcription complex subunit 4 (PMID:31271652).

Synonyms: CCR4-NOT deadenylase CNOT8-CNOT6L complex
Functions: nuclear-transcribed mRNA catabolic process, deadenylation-dependent decay; nuclear-transcribed mRNA poly(A) tail shortening; RNA binding; regulation of DNA-templated transcription; viral genome replication; CCR4-NOT complex
Cell line: HeLa cells
Purification: coimmunoprecipitation; reverse phase chromatography
Reference: PMID 19558367

Subunits (9):
- CNOT1 (CCR4-NOT transcription complex subunit 1): CCR4-NOT transcription complex subunit 1
- CNOT10 (CCR4-NOT transcription complex subunit 10): CCR4-NOT transcription complex subunit 10
- CNOT11 (CCR4-NOT transcription complex subunit 11): CCR4-NOT transcription complex subunit 11
- CNOT12 (CCR4-NOT transcription complex subunit 12): 182 kDa tankyrase-1-binding protein
- CNOT2 (CCR4-NOT transcription complex subunit 2): CCR4-NOT transcription complex subunit 2
- CNOT3 (CCR4-NOT transcription complex subunit 3): CCR4-NOT transcription complex subunit 3
- CNOT6L (CCR4-NOT transcription complex subunit 6 like): CCR4-NOT transcription complex subunit 6-like
- CNOT8 (CCR4-NOT transcription complex subunit 8): CCR4-NOT transcription complex subunit 8
- CNOT9 (CCR4-NOT transcription complex subunit 9): CCR4-NOT transcription complex subunit 9
